One subsystem of OptFlux repository model iBP722, a genome-scale metabolic model of an organism that the file does not name: 21 reactions and 17 genes.
The model file names no subsystems; reactions are grouped by the subsystem or pathway that their identifiers have in BiGG, VMH, KEGG or MetaCyc, so a group may be only a fragment of its pathway.

- H2O + IMP <-> 1-(5'-Phosphoribosyl)-5-formamido-4-imidazolecarboxamide in the cytosol. IMP 1,2-hydrolase (decyclizing) (EC 2.1.2.3), encoded by Asuc_1147.
- 10-Formyltetrahydrofolate + 1-(5'-Phosphoribosyl)-5-amino-4-imidazolecarboxamide <-> Tetrahydrofolate + 1-(5'-Phosphoribosyl)-5-formamido-4-imidazolecarboxamide in the cytosol. 10-Formyltetrahydrofolate:5'-phosphoribosyl-5-amino-4-imidazolecarboxamide formyltransferase (EC 2.1.2.3), encoded by Asuc_1147.
- 5'-Phosphoribosylglycinamide + 10-Formyltetrahydrofolate <-> Tetrahydrofolate + 5'-Phosphoribosyl-N-formylglycinamide in the cytosol. 10-Formyltetrahydrofolate:5'-phosphoribosylglycinamide formyltransferase (EC 2.1.2.2), encoded by Asuc_0730.
- 5'-Phosphoribosyl-N-formylglycinamide + H2O + L-Glutamine + ATP -> L-Glutamate + 2-(Formamido)-N1-(5'-phosphoribosyl)acetamidine + ADP + Orthophosphate in the cytosol. 5'-Phosphoribosylformylglycinamide:L-glutamine amido-ligase (ADP-forming) (EC 6.3.5.3), encoded by Asuc_0422.
- 2-(Formamido)-N1-(5'-phosphoribosyl)acetamidine + ATP -> Aminoimidazole ribotide + ADP + Orthophosphate in the cytosol. 2-(Formamido)-N1-(5-phosphoribosyl)acetamidine cyclo-ligase (ADP-forming) (EC 6.3.3.1), encoded by Asuc_0729.
- Aminoimidazole ribotide + ATP + Carbonic acid -> ADP + Orthophosphate + 5-Carboxyamino-1-(5-phospho-D-ribosyl)imidazole in the cytosol. 5-amino-1-(5-phospho-D-ribosyl)imidazole:carbon-dioxide ligase (ADP-forming) (EC 6.3.4.18), encoded by Asuc_1573.
- 5-Carboxyamino-1-(5-phospho-D-ribosyl)imidazole -> 1-(5-Phospho-D-ribosyl)-5-amino-4-imidazolecarboxylate in the cytosol. 5-carboxyamino-1-(5-phospho-D-ribosyl)imidazole carboxymutase (EC 5.4.99.18), encoded by Asuc_1572.
- L-Aspartate + 1-(5-Phospho-D-ribosyl)-5-amino-4-imidazolecarboxylate + ATP -> ADP + Orthophosphate + 1-(5'-Phosphoribosyl)-5-amino-4-(N-succinocarboxamide)-imidazole in the cytosol. 1-(5-Phosphoribosyl)-5-amino-4-carboxyimidazole:L-aspartate ligase (ADP-forming) (EC 6.3.2.6), encoded by Asuc_0983.
- 1-(5'-Phosphoribosyl)-5-amino-4-(N-succinocarboxamide)-imidazole <-> Fumarate + 1-(5'-Phosphoribosyl)-5-amino-4-imidazolecarboxamide in the cytosol. 1-(5'-Phosphoribosyl)-5-amino-4-(N-succinocarboxamide)-imidazole AMP-lyase (EC 4.3.2.2), encoded by Asuc_0027.
- N6-(1,2-Dicarboxyethyl)-AMP <-> AMP + Fumarate in the cytosol. N6-(1,2-dicarboxyethyl)AMP AMP-lyase (fumarate-forming) (EC 4.3.2.2), encoded by Asuc_0027.
- H2O + IMP + NAD+ <-> NADH + Xanthosine 5'-phosphate + H+ in the cytosol. IMP:NAD+ oxidoreductase (EC 1.1.1.205), encoded by Asuc_0893.
- Xanthosine 5'-phosphate + H2O + L-Glutamine + ATP -> L-Glutamate + GMP + AMP + Diphosphate in the cytosol. Xanthosine-5'-phosphate:L-glutamine amido-ligase (AMP-forming) (EC 6.3.5.2), encoded by Asuc_0896.
- Carbamoyl phosphate + L-Aspartate -> N-Carbamoyl-L-aspartate + Orthophosphate in the cytosol. carbamoyl-phosphate:L-aspartate carbamoyltransferase (EC 2.1.3.2), no gene assigned.
- (S)-Dihydroorotate + H2O <-> N-Carbamoyl-L-aspartate in the cytosol. (S)-dihydroorotate amidohydrolase (EC 3.5.2.3), no gene assigned.
- GTP + L-Aspartate + IMP <-> N6-(1,2-Dicarboxyethyl)-AMP + Orthophosphate + GDP in the cytosol. IMP:L-aspartate ligase (GDP-forming) (EC 6.3.4.4), encoded by Asuc_1830.
- H2O + L-Glutamine + 5-Phospho-alpha-D-ribose 1-diphosphate -> L-Glutamate + 5-Phosphoribosylamine + Diphosphate in the cytosol. 5-phosphoribosylamine:diphosphate phospho-alpha-D-ribosyltransferase (glutamate-amidating) (EC 2.4.2.14), encoded by Asuc_1708.
- 5-Phosphoribosylamine + Glycine + ATP -> 5'-Phosphoribosylglycinamide + ADP + Orthophosphate in the cytosol. 5-Phospho-D-ribosylamine:glycine ligase (ADP-forming) (EC 6.3.4.13), encoded by Asuc_1148.
- 5'-Phosphoribosylglycinamide + Formate + ATP -> 5'-Phosphoribosyl-N-formylglycinamide + ADP + Orthophosphate in the cytosol. glycinamide ribonucleotide transformylase (EC 2.1.2.-), encoded by Asuc_0686.
- Orotate + 5-Phospho-alpha-D-ribose 1-diphosphate -> Diphosphate + Orotidine 5'-phosphate in the cytosol. Orotidine-5'-phosphate:diphosphate phospho-alpha-D-ribosyl-transferase (EC 2.4.2.10), encoded by Asuc_0421.
- Orotidine 5'-phosphate -> CO2 + UMP in the cytosol. orotidine-5'-phosphate carboxy-lyase (UMP-forming) (EC 4.1.1.23), encoded by Asuc_1548.
- UTP + H2O + L-Glutamine + ATP -> L-Glutamate + ADP + Orthophosphate + CTP in the cytosol. UTP:L-glutamine amido-ligase (ADP-forming) (EC 6.3.4.2), encoded by Asuc_2052.

Subsystem: Purine and Pyrimidine Biosynthesis